Organism: Homo sapiens

Ligands in cell-cell communication lists:
SPP1 (Osteopontin): listed by Baccin 2019 (via LIANA), CellChatDB (via LIANA), CellChatDB v2, Cellinker (via LIANA), ICELLNET (via LIANA), LIANA consensus; SPP1 signalling; secreted signaling; PMID 21907263
VTN (Vitronectin): listed by Baccin 2019 (via LIANA), CellChatDB (via LIANA), CellChatDB v2, ICELLNET v2, LIANA consensus, OmniPath ligrecextra; VTN signalling; ecm-receptor; KEGG: hsa04512; Cell adhesion; PMID 7685013
IBSP (Integrin-binding sialoprotein): listed by Baccin 2019 (via LIANA), CellChatDB (via LIANA), CellChatDB v2, LIANA consensus, OmniPath ligrecextra; BSP signalling; ecm-receptor; KEGG: hsa04512
POSTN (Periostin): listed by CellChatDB (via LIANA), CellChatDB v2, Cellinker (via LIANA), LIANA consensus; PERIOSTIN signalling; secreted signaling; PMID 26721738
ADAM9 (Disintegrin and metalloproteinase domain-containing protein 9): listed by ICELLNET v2; ECM interaction; PMID 11162558
ANGPT1 (Angiopoietin-1): listed by Baccin 2019 (via LIANA)
FCER2 (Low affinity immunoglobulin epsilon Fc receptor): listed by ICELLNET v2; Cell adhesion; PMID 22560905
MFGE8 (Lactadherin): listed by Baccin 2019 (via LIANA)
PLAUR (Urokinase plasminogen activator surface receptor): listed by ICELLNET v2; Cell adhesion; PMID 12615913
TGFB1 (Transforming growth factor beta-1 proprotein): listed by Baccin 2019 (via LIANA)

Receptor: ITGAV+ITGB5